LYPLA1 (Acyl-protein thioesterase 1, O75608), Homo sapiens
==========================================================

Lipid metabolism enzyme curated in SwissLipids (SLP:000000734). Curated reactions: 2.

- 1-hexadecanoyl-sn-glycero-3-phosphocholine + H2O => sn-glycerol 3-phosphate + hexadecanoate + H+ [RHEA:40436]
- 1-(9Z-octadecenoyl)-2-acyl-sn-glycero-3-phosphocholine + H2O => (9Z)-octadecenoate + 2-acyl-sn-glycero-3-phosphocholine + H+ [RHEA:41721]